Type: chemical
Organism: Homo sapiens

Targets:
- [this chemical] down-regulates the activity of DRD2 by chemical inhibition. PMID 1975644
- [this chemical] down-regulates the activity of DRD3 by chemical inhibition. PMID 1975644
- [this chemical] down-regulates the activity of HRH1 by chemical inhibition. PMID 8935801
- [this chemical] down-regulates the activity of HTR1A by chemical inhibition. PMID 8935801, PMID 9760039
- [this chemical] down-regulates the activity of HTR1D by chemical inhibition. PMID 8935801
- [this chemical] down-regulates the activity of HTR2A by chemical inhibition. PMID 8935801
- [this chemical] down-regulates the activity of HTR2B by chemical inhibition. PMID 9459568
- [this chemical] down-regulates the activity of SIGMAR1 by chemical inhibition. PMID 17419803

Regulator: haloperidol
Identifier: CHEBI:5613